Reaction: 5'-deoxyadenosine (MNXM1103313) + Vitamin B12r (MNXM1104738) + gentamicin X2 (MNXM54877) + L-methionine (MNXM738804) = S-adenosyl-L-methionine (MNXM1363767) + Gentamicin A (MNXM727139) + Methylcobalamin (MNXM727391) + e(-) (MNXM861)
Not balanced or not checked.

The same reaction in each source database:
- KEGG: Gentamicin A + Methylcobalamin + S-Adenosyl-L-methionine + H+ + e- <=> Gentamicin X2 + Cob(II)alamin + 5'-Deoxyadenosine + L-Methionine

Names: S-adenosyl-L-methionine:methylcob(III)alamin:gentamicin-A methyltransferase
EC numbers: 2.1.1.-
Source identifiers: KEGG R11293
MetaNetX MNXR114591
